ENDOG (endonuclease G)
Signalling relations curated in SPIKE. Organism: Homo sapiens.

- Upstream: BAX activates (+) ENDOG by indirect [van Loo 2002, PMID 12232790]
- Upstream: BAK1 activates (+) ENDOG by indirect [van Loo 2002, PMID 12232790]
- Downstream: ENDOG activates (+) DNA fragmentation [Li 2001, PMID 11452314]